Organism: Clostridium botulinum (strain ATCC 19397 / Type A)

Sub-pathway: D-glyceraldehyde 3-phosphate and glycerone phosphate from D-glucose
Step 2 of 4: Glucose-6-phosphate isomerase, gene pgi (CLB_3335), UniProt A7FYM5, EC 5.3.1.9
  alpha-D-glucose 6-phosphate = beta-D-fructose 6-phosphate [RHEA:11816]
  Location: Cytoplasm
  Evidence for the pathway: by sequence model
Step 3 of 4: ATP-dependent 6-phosphofructokinase, gene pfkA (CLB_3429), UniProt A7FYW7, EC 2.7.1.11
  beta-D-fructose 6-phosphate + ATP = beta-D-fructose 1,6-bisphosphate + ADP + H(+) [RHEA:16109]
  Cofactors: Mg(2+)
  Regulation: Allosterically activated by ADP and other diphosphonucleosides, and allosterically inhibited by phosphoenolpyruvate.
  Location: Cytoplasm
  Evidence for the pathway: by sequence model

Sub-pathway: D-glyceraldehyde 3-phosphate from glycerone phosphate
Step 1 of 1: Triosephosphate isomerase, gene tpiA (CLB_0269), UniProt A7FQN8, EC 5.3.1.1
  D-glyceraldehyde 3-phosphate = dihydroxyacetone phosphate [RHEA:18585]
  Location: Cytoplasm
  Evidence for the pathway: by sequence model

Sub-pathway: pyruvate from D-glyceraldehyde 3-phosphate
Step 2 of 5: Phosphoglycerate kinase, gene pgk (CLB_0268), UniProt A7FQN7, EC 2.7.2.3
  (2R)-3-phosphoglycerate + ATP = (2R)-3-phospho-glyceroyl phosphate + ADP [RHEA:14801]
  Location: Cytoplasm
  Evidence for the pathway: by sequence model
Step 3 of 5: 2,3-bisphosphoglycerate-independent phosphoglycerate mutase, gene gpmI (CLB_0270), UniProt A7FQN9, EC 5.4.2.12
  (2R)-2-phosphoglycerate = (2R)-3-phosphoglycerate [RHEA:15901]
  Cofactors: Mn(2+)
  Evidence for the pathway: by sequence model
Step 4 of 5: Enolase, gene eno (CLB_0271), UniProt A7FQP0, EC 4.2.1.11
  (2R)-2-phosphoglycerate = phosphoenolpyruvate + H2O [RHEA:10164]
  Cofactors: Mg(2+)
  Location: Cytoplasm. Secreted. Cell surface
  Evidence for the pathway: by sequence model

Pathway: glycolysis (carbohydrate degradation) in Clostridium botulinum (strain ATCC 19397 / Type A).
